Pathway figure: Arabidopsis Toxicos en Levadura 12 (ATL12): A Gene Involved in Chitin-Induced, Hormone-Related and NADPH Oxidase-Mediated Defense Responses
Paper: Arabidopsis Toxicos en Levadura 12 (ATL12): A Gene Involved in Chitin-Induced, Hormone-Related and NADPH Oxidase-Mediated Defense Responses. Feng Kong, et al. J Fungi (Basel). 2021 Oct;7(10):883. PMC8540536, F9
Automatic matches of the figure's words to Homo sapiens gene names (unchecked): NPR1

Caption: A possible model of ATL12 function in the hormone, NADPH oxidase-mediated and the chitin-mediated defense. ATL12 is at the downstream of chitin-mediated signaling pathway, through the MAP kinase 3 (MAPK3) cascade. Besides, ATL12 is related to ROS generation and may act at the upstream of ATRBOHD/F-related signaling transduction pathway. Moreover, ATL12 may be involved in the SA-, and JA-mediated signaling pathway []. The figure with created with BioRender.com with license agreement number DV2337X56K.
